Glycerophospholipid metabolism in Desulfovibrio desulfuricans (strain ATCC 27774 / DSM 6949 / MB)

Class: Membrane lipid metabolism

Member: Glycerol-3-phosphate dehydrogenase [NAD(P)+], gene gpsA (Ddes_1879), UniProt B8J2B6, EC 1.1.1.94
  dihydroxyacetone phosphate + NADH + H(+) => sn-glycerol 3-phosphate + NAD(+) [RHEA:11092]
  dihydroxyacetone phosphate + NADPH + H(+) => sn-glycerol 3-phosphate + NADP(+) [RHEA:11096]
  Location: Cytoplasm
  Evidence for the pathway: by sequence model
